BioModels BIOMD0000001080, file cellcycle_threeswitches.xml: DeBoeck2021 - Modular approach to modeling the cell cycle, 5 ODE model with 3 bistable switches

Publication: doi:10.1371/journal.pcbi.1009008

Model of the mammalian cell cycle as a chain of bistable switches.
There are three bistable responses: response of E2F to Cyclin D, of Cdk1 to Cyclin B and of APC/C to Cdk1 activity. The model for the given parameters admits a complex limit cycle characterized by transitions through the bistable switches. The bistable responses are modeled directly using a functional motif, not through biochemical interactions. This modular approach allows us to easily modify the properties of the bistable response curves. This version of the model corresponds to Fig. 7 in the publication. We illustrated how, using this model, the system can be coupled to the circadian clock, by periodically modifying thresholds of one of the switches. We also illustrated how to implement the restriction point checkpoint using this model (those applications are not coded in the associated sbml file and can be seen in Fig. 8 of the publication).
A related, simpler model that illustrates the bistable motif is MODEL2212060001.


Species
- CycD: initial 1e-12
- CycB: initial 1e-12

Reactions
1. _J0: (nothing) => CycD
   rate = d_syn
2. _J1: CycD => (nothing)
   rate = d_deg * CycD * (APC + delta_d)
3. _J2: (nothing) => CycB
   rate = b_syn * E2F
4. _J3: CycB => (nothing)
   rate = b_deg * CycB * (APC + delta_b)

Rules and equations
- d(APC)/dt = 1 / epsilon_apc * (Cdk^n / ((K_cdk_apc * xi(APC, alpha_apc, r))^n + Cdk^n) - APC)
- d(E2F)/dt = 1 / epsilon_e2f * (CycD^n / ((K_cyc_e2f * xi(E2F, alpha_e2f, r))^n + CycD^n) - E2F)
- d(Cdk)/dt = 1 / epsilon_cdk * (CycB^n / ((K_cyc_cdk * xi(Cdk / CycB, alpha_cdk, r))^n + CycB^n) * CycB - Cdk)

Functions
- xi(x, alpha, r) = 1 + alpha * x * (x - 1) * (x - r)

Parameters
d_syn = 0.15; d_deg = 0.009; APC = 1e-12; delta_d = 0.05; b_syn = 0.03; E2F = 1e-12; b_deg = 0.003; delta_b = 0.05; epsilon_e2f = 0.01; n = 15; K_cyc_e2f = 120; alpha_e2f = 5
r = 0.5; Cdk = 1e-12; epsilon_cdk = 0.01; K_cyc_cdk = 40; alpha_cdk = 5; epsilon_apc = 0.01; K_cdk_apc = 20; alpha_apc = 5